Xpo6: innate immunity interactions
Curated in InnateDB. Organism: Mus musculus.

Irf8 interacts with Xpo6 (physical association; Xpo6 dna). chromatin immunoprecipitation array, macrophage, ascites, PMID 21731497